7 reactions in ModelSEED biochemistry, ordered through shared intermediates.

1. 9H-carbazole,NADH:oxygen oxidoreductase (2,3-hydroxylating) (rxn03714): NADH + O2 + H+ + Carbazole => NAD + 2'-Aminobiphenyl-2,3-diol. EC 1.14.12.22
2. R05415 (rxn03715): O2 + 2'-Aminobiphenyl-2,3-diol => H+ + 2-Hydroxy-6-oxo-(2'-aminophenyl)-hexa-2,4-dienoate. EC 1.13.11.-, 1.13.11.39
3. 2-hydroxy-6-oxo-(2'-aminophenyl)-hexa-2,4-dienoate benzoylhydrolase (rxn03666): H2O + 2-Hydroxy-6-oxo-(2'-aminophenyl)-hexa-2,4-dienoate => H+ + Anthranilate + Oxopent-4-enoate. EC 3.7.1.-, 3.7.1.13; dG'0 -12.3 +/- 0.6 kcal/mol (eQuilibrator)
4. RXN-7282.c (rxn24278): Oxopent-4-enoate <=> 2-keto-4-pentenoate. dG'0 -4.5 +/- 0.4 kcal/mol (eQuilibrator)
5. unnamed reaction (rxn42984): 2-keto-4-pentenoate <=> (2Z)-2-hydroxypenta-2,4-dienoate. dG'0 4.5 +/- 0.4 kcal/mol (eQuilibrator)
6. 9H-carbazole,NADPH:oxygen oxidoreductase (2,3-hydroxylating) (rxn16354): NADPH + O2 + H+ + Carbazole => NADP + 2'-Aminobiphenyl-2,3-diol. EC 1.14.12.22
7. CARDO (rxn21900): O2 + H+ + Carbazole + NADH-P-OR-NOP <=> 2'-Aminobiphenyl-2,3-diol + NAD-P-OR-NOP. EC 1.14.12.22

Name of this MetaCyc pathway: carbazole degradation
Classes: Aromatic Compound Degradation; Degradation/Utilization/Assimilation